K00358
KEGG ortholog K00358

[Functional classification]
  Enzymes > 1. Oxidoreductases > 1.6  Acting on NADH or NADPH > 1.6.99  With other acceptors > 1.6.99.-

[Cross-references]
  COG:
